Herpesviruses modulate the JAK-STAT pathway
Modulation of Innate Immune Signaling Pathways by Herpesviruses. Qizhi Liu, et al. Viruses. 2019 Jun;11(6):572. PMC6630988, F2

Herpesviruses modulate the JAK-STAT pathway. When IFNs are induced, Type I, II and III IFNs bind to their cognate receptor complexes. When bound to type I IFNs, IFNAR1 and IFNAR2 heterodimers recruit JAK1 and TYK2 to their cytoplasmic tails. Type III IFNs bind to IL-10R2 and IFNLR1 heterodimers to recruit JAK1 and TYK2. JAK1 and TYK2 are placed in proximity to IFN receptors and autophosphorylate to promote their activation. Activated JAK1 and TYK2 phosphorylate tyrosine residues within the intracellular carboxyl termini of STAT1 and STAT2. These phosphorylated STAT1 and STAT2 form a heterodimer that binds to IRF9, constituting the ISGF3 complex. In contrast, type II IFNs activate JAK1 and JAK2 by IFNGR1 and IFNGR2 heterodimers, leading to the phosphorylation of both JAK1 and JAK2, and the subsequent phosphorylation of receptor chains. Phosphorylated STAT1 forms a homodimer, known as GAF, and translocates into the nucleus. In addition, IRF1 can directly translocate into the nucleus and transactivate ISGs, including itself. The red lines delineate the impact of viral infection on the JAK-STAT pathway. Multiple steps of the JAK-STAT pathway are inhibited or hijacked by herpesviruses. The blind-ended lines and arrows indicate the cellular components that are inhibited and hijacked by herpesviruses, respectively. The question mark denotes an unknown herpesviral protein.

Text mining of the figure suggests these Homo sapiens genes: IFNGR1, IFNAR2, IFNAR1, IFNLR1, IFNGR2, JAK1, TYK2, JAK2, STAT2, IRF9, IRF1
